mono-trans, poly-cis decaprenyl phosphate biosynthesis (MetaCyc pathway; reactions matched in BKMS-react)

- isopentenyl-diphosphate DELTA-isomerase (EC 5.3.3.2) [Homo sapiens IDI1, IDI2; Mus musculus Idi1, Idi2; Saccharomyces cerevisiae S288C IDI1; Escherichia coli K-12 idi; Arabidopsis thaliana IPP1, IPP2; Bacillus subtilis subsp. subtilis str. 168 fni]: Isopentenyl diphosphate = dimethylallyl diphosphate
   note: natural substrates
   ids: KEGG R01123; MetaCyc IPPISOM-RXN; SABIO-RK 1382; BRENDA BR247
- dimethylallyltranstransferase (EC 2.5.1.1) [Homo sapiens FDPS, GGPS1; Mus musculus Fdps, Ggps1; Saccharomyces cerevisiae S288C ERG20, BTS1; Arabidopsis thaliana FPS1, FPS2, GGPPS1, GGPPS2, GGPP3, GGPP4, GGPP6, At2g18620, At3g14510, GGPPS9, At3g20160, At3g29430]; (2E,6E)-farnesyl diphosphate synthase (EC 2.5.1.10) [Homo sapiens FDPS, GGPS1; Mus musculus Fdps, Ggps1; Saccharomyces cerevisiae S288C ERG20, BTS1; Escherichia coli K-12 ispA; Arabidopsis thaliana FPS1, FPS2, GGPPS1, GGPPS2, GGPP3, GGPP4, GGPP6, At2g18620, At3g14510, GGPPS9, At3g20160, At3g29430; Bacillus subtilis subsp. subtilis str. 168 ispA]; geranylgeranyl diphosphate synthase (EC 2.5.1.29) [Homo sapiens GGPS1; Mus musculus Ggps1; Saccharomyces cerevisiae S288C BTS1; Arabidopsis thaliana GGPPS1, GGPPS2, GGPP3, GGPP4, GGPP6, At2g18620, At3g14510, GGPPS9, At3g20160, At3g29430, At3g32040, SPS1]; chrysanthemyl diphosphate synthase (EC 2.5.1.67); lavandulyl diphosphate synthase (EC 2.5.1.69): dimethylallyl diphosphate + isopentenyl diphosphate = diphosphate + geranyl diphosphate
   note: natural substrates
   ids: KEGG R01658; MetaCyc GPPSYN-RXN; SABIO-RK 1793; BRENDA BR47563
- (2Z,6E)-farnesyl diphosphate synthase (EC 2.5.1.68): geranyl diphosphate + isopentenyl diphosphate = diphosphate + (2Z,6E)-farnesyl diphosphate
   note: natural substrates
   ids: KEGG R08528; MetaCyc 2.5.1.68-RXN; BRENDA BR48805
- trans,polycis-decaprenyl diphosphate synthase (EC 2.5.1.86): (2Z,6E)-farnesyl diphosphate + 7 isopentenyl diphosphate = 7 diphosphate + trans,octacis-decaprenyl diphosphate
   note: 7-step reaction; natural substrates
   ids: KEGG R09244; MetaCyc RXN-11023; BRENDA BR49317
-  (EC 3.6.1): mono-trans,octa-cis-decaprenyl diphosphate + H2O = trans,octacis-decaprenyl phosphate + phosphate + H+
   note: natural substrates
   ids: MetaCyc RXN-11027
Gene names in square brackets are Swiss-Prot proteins with that EC number.